Pathway: iron-sulfur cluster biosynthesis
Organism: Rickettsia peacockii (strain Rustic)

Class: Cofactor biosynthesis

Member: Cysteine desulfurase IscS, gene iscS (RPR_04680), UniProt C4K1Z7, EC 2.8.1.7
  (sulfur carrier)-H + L-cysteine = (sulfur carrier)-SH + L-alanine [RHEA:43892]
  Cofactors: pyridoxal 5'-phosphate
  Location: Cytoplasm
  Evidence for the pathway: by sequence model
